# TGFB1I1 (transforming growth factor beta 1 induced transcript 1)

Organism: Homo sapiens
Source: CollecTRI
Content: signed transcription factor to target gene interactions collected from curated and text-mined resources

Targets with no sign in the literature, counted as activated by default (13):
- AR (androgen receptor): ExTRI; PMID 10075738, 11532379, 21515881
- BMP4 (bone morphogenetic protein 4): ExTRI; PMID 21996749
- CCN2 (cellular communication network factor 2): ExTRI; PMID 20333347
- CDKN1A (cyclin dependent kinase inhibitor 1A): ExTRI; PMID 14755691, 16141357
- FGF7 (fibroblast growth factor 7): ExTRI; PMID 16849583
- FOS (Fos proto-oncogene, AP-1 transcription factor subunit): ExTRI; PMID 12445807
- ID1 (inhibitor of DNA binding 1): ExTRI; PMID 21996749
- MAPK15 (mitogen-activated protein kinase 15): ExTRI; PMID 16624805
- MYC (MYC proto-oncogene, bHLH transcription factor): ExTRI; PMID 20818421
- NR2C2 (nuclear receptor subfamily 2 group C member 2): ExTRI; PMID 21515881
- TGFB1 (transforming growth factor beta 1): ExTRI; PMID 20818421, 21984848
- TGFB1I1 (transforming growth factor beta 1 induced transcript 1): ExTRI; PMID 16849583, 21984848
- VIM (vimentin): ExTRI; PMID 15879885
